HIGD1C: pathway-derived functional interactions
Reactome functional interaction network. Organism: Homo sapiens.

HIGD1C acts on [activation] CYCS.
HIGD1C acts on and is inhibited (-) by [activation, inhibition] COX4I1, COX4I2, COX5A, COX5B, COX6A1, COX6A2, COX6B1, COX6B2, COX6C, COX7A1, COX7A2, COX7A2L, COX7B, COX7C, COX8A, COX8C, MT-CO1, MT-CO2, MT-CO3, NDUFA4.